Left side:
- previtamin D3: CHEBI:8403; formula C27H44O, charge 0; SMILES CC1=C(/C=C\C2=CCC[C@]3(C)[C@@H]([C@H](C)CCCC(C)C)CC[C@@H]23)C[C@@H](O)CC1
- hnu [photon]: CHEBI:30212
Right side:
- lumisterol 3: CHEBI:166836; formula C27H44O, charge 0; SMILES CC(C)CCC[C@@H](C)[C@H]1CC[C@H]2C3=CC=C4C[C@@H](O)CC[C@@]4(C)[C@@H]3CC[C@]12C
Reaction SMILES (left to right): [H][C@@]12CC[C@]([H])([C@H](C)CCCC(C)C)[C@@]1(C)CCC=C2/C=C\C1=C(C)CC[C@H](O)C1>>[H][C@@]12CC[C@]([H])([C@H](C)CCCC(C)C)[C@@]1(C)CC[C@]1([H])/C2=C\C=C2\C[C@@H](O)CC[C@]21C
Status: approved, chemically balanced.

Literature: PMID:10876100

These participants make up RHEA:65984: previtamin D3 + hnu = lumisterol 3
Comment: This reaction can occur spontaneously. It occurs in the presence of UV light.
